Pathway figure: Schematic diagram of the signaling pathway relevant to HKMT-induced pleural fibrosis in pleural mesothelial cells (PMCs)
Paper: Inhibition of NADPH Oxidase 4 (NOX4) Signaling Attenuates Tuberculous Pleural Fibrosis. Youngmi Kim, et al. J Clin Med. 2019 Jan;8(1):116. PMC6351931, F10
Text mining of the figure suggests these Homo sapiens genes: NOX4, TLR4, ACE

Caption: Schematic diagram of the signaling pathway relevant to HKMT-induced pleural fibrosis in pleural mesothelial cells (PMCs). AT1, Angiotensin II receptor type1; ROS, reactive oxygen species; EMT, epithelial mesenchymal transition; TB, tuberculosis; TLR4, Toll like receptor 4; ACE, angiotensin converting enzyme.
